MNXR150507: geranylgeraniol 18-hydroxylase

Reaction: (2E,6E,10E)-geranylgeraniol (MNXM1101171) + a reduced flavin (MNXM728238) + O2 (MNXM735438) = plaunotol (MNXM5278) + an oxidized flavin (MNXM729100) + H2O (WATER)
Not balanced or not checked.
EC numbers: 1.14.14.146 (geranylgeraniol 18-hydroxylase)

The same reaction in each source database:
- MetaCyc RXN-10626: geranylgeraniol + a reduced [NADPH-hemoprotein reductase] + dioxygen => plaunotol + an oxidized [NADPH-hemoprotein reductase] + H2O
